Butylated Hydroxyanisole
Homo sapiens, Comparative Toxicogenomics Database, MeSH D002083

Butylated Hydroxyanisole results in increased expression of mRNA:
- CES1, HMOX1, NQO1, UGT1A1 (PMID 18227147)
- ABCC2, GCLC (PMID 16426233)
- CBR1 (PMID 23247010)
- CDKN1A (PMID 29486183)
- CYP2A6 (PMID 22530035)
- CYP2J2 (PMID 24021950)
- PGR (PMID 12822488)

Butylated Hydroxyanisole binds to protein:
- AR, PGR (PMID 14579009)
- ESR1, ESR2 (PMID 12822488)

Butylated Hydroxyanisole results in decreased expression of protein:
- FTH1, GPX4, SLC3A2, SLC7A11 (PMID 38657941)

Butylated Hydroxyanisole results in decreased activity of protein:
- CA1, CA2 (PMID 19231207)
- CASP3 (PMID 14981915)

Butylated Hydroxyanisole results in increased expression of protein:
- CBR1 (PMID 23247010)
- CYP2A6 (PMID 22530035)
- TFEB (PMID 38657941)

Butylated Hydroxyanisole results in increased activity of protein:
- ESR1, ESR2 (PMID 16756374)

Butylated Hydroxyanisole results in decreased expression of mRNA:
- ESR1 (PMID 12822488)

Butylated Hydroxyanisole affects the susceptibility to protein:
- TNF (PMID 8740460)

Interactions in context:
- Butylated Hydroxyanisole inhibits the reaction [Dihydrotestosterone binds to and results in increased activity of AR protein] (PMID 10696776)
- Butylated Hydroxyanisole inhibits the reaction [Dihydrotestosterone binds to AR protein] (PMID 14579009)
- Butylated Hydroxyanisole inhibits the reaction [TNF protein results in decreased expression of ATP6V1A protein] (PMID 12470298)
- [Butylated Hydroxyanisole co-treated with Butylated Hydroxytoluene] results in decreased activity of CASP3 protein (PMID 14981915)
- Butylated Hydroxyanisole inhibits the reaction [ellipticine results in increased cleavage of and results in increased activity of CASP3 protein] (PMID 21843585)
- Butylated Hydroxyanisole inhibits the reaction [Fenretinide results in increased activity of CASP3 protein] (PMID 16407847)
- Butylated Hydroxyanisole inhibits the reaction [ellipticine results in increased cleavage of and results in increased activity of CASP7 protein] (PMID 21843585)
- Hydrogen Peroxide promotes the reaction [Butylated Hydroxyanisole results in increased expression of CDKN1A mRNA] (PMID 29486183)
- Butylated Hydroxyanisole inhibits the reaction [TNF protein results in decreased expression of COX2 protein] (PMID 12470298)
- Butylated Hydroxyanisole inhibits the reaction [Particulate Matter results in increased phosphorylation of EGFR protein] (PMID 17028263)
- Butylated Hydroxyanisole inhibits the reaction [Vehicle Emissions results in increased phosphorylation of EGFR protein] (PMID 17028263)
- Butylated Hydroxyanisole inhibits the reaction [Estradiol binds to ESR1 protein] (PMID 12822488, 14579009)
- Butylated Hydroxyanisole inhibits the reaction [Estradiol binds to ESR2 protein] (PMID 12822488)
- Butylated Hydroxyanisole promotes the reaction [FOS protein binds to NQO1 promoter] (PMID 8375015)
- 1-aminobenzotriazole inhibits the reaction [[Butylated Hydroxyanisole co-treated with Buthionine Sulfoximine] results in increased expression of HMOX1 mRNA] (PMID 18227147)
- Buthionine Sulfoximine promotes the reaction [Butylated Hydroxyanisole results in increased expression of HMOX1 mRNA] (PMID 18227147)
- [Hydrogen Peroxide co-treated with Butylated Hydroxyanisole] results in increased expression of HMOX1 mRNA (PMID 29486183)
- Butylated Hydroxyanisole inhibits the reaction [IL1B protein results in increased abundance of Dinoprostone] (PMID 1515551)
- Butylated Hydroxyanisole promotes the reaction [JUN protein binds to NQO1 promoter] (PMID 8375015)
- Butylated Hydroxyanisole inhibits the reaction [Fenretinide results in increased phosphorylation of MAP2K4 protein] (PMID 16407847)
- Butylated Hydroxyanisole inhibits the reaction [ellipticine results in increased phosphorylation of MAPK1 protein] (PMID 21843585)
- Butylated Hydroxyanisole inhibits the reaction [Fenretinide results in increased phosphorylation of MAPK1 protein] (PMID 16407847)
- Butylated Hydroxyanisole inhibits the reaction [ellipticine results in increased phosphorylation of MAPK3 protein] (PMID 21843585)
- Butylated Hydroxyanisole inhibits the reaction [Fenretinide results in increased phosphorylation of MAPK3 protein] (PMID 16407847)
- Butylated Hydroxyanisole inhibits the reaction [Fenretinide results in increased phosphorylation of MAPK8 protein] (PMID 16407847)
- Butylated Hydroxyanisole results in increased stability of and results in increased expression of NFE2L2 protein (PMID 22530035)
- Butylated Hydroxyanisole inhibits the reaction [Fenretinide results in increased cleavage of PARP1 protein] (PMID 16407847)
- Butylated Hydroxyanisole inhibits the reaction [Progesterone binds to PGR protein] (PMID 14579009)
- Butylated Hydroxyanisole inhibits the reaction [Ursodeoxycholic Acid results in increased localization of PRKCD protein] (PMID 21362627)
- Butylated Hydroxyanisole inhibits the reaction [TNF protein results in decreased expression of PSMC6 mRNA] (PMID 12470298)
- Butylated Hydroxyanisole inhibits the reaction [erastin results in increased expression of SESN2 protein] (PMID 31323261)
- [Butylated Hydroxyanisole co-treated with Butylated Hydroxytoluene] results in decreased expression of SOD2 mRNA (PMID 14981915)
- Butylated Hydroxyanisole inhibits the reaction [Particulate Matter results in decreased activity of SOD2 protein] (PMID 36007723)
- Butylated Hydroxyanisole inhibits the reaction [Particulate Matter results in increased phosphorylation of STAT3 protein] (PMID 17028263)
- Butylated Hydroxyanisole inhibits the reaction [Vanadates results in increased phosphorylation of STAT3 protein] (PMID 17028263)
- Butylated Hydroxyanisole inhibits the reaction [Vehicle Emissions results in increased phosphorylation of STAT3 protein] (PMID 17028263)
- Butylated Hydroxyanisole inhibits the reaction [TNF protein results in increased abundance of Dinoprostone] (PMID 1515551)
- Butylated Hydroxyanisole inhibits the reaction [TNF protein results in increased secretion of Arachidonic Acid] (PMID 1515551)

Effects on cell and tissue processes:
- [Butylated Hydroxyanisole co-treated with Butylated Hydroxytoluene] inhibits the reaction [Dihydrotestosterone results in increased androgen receptor signaling pathway], in Mammary Glands, Human, Epithelial Cells, Cell Line, Tumor (PMID 26812027)
- Butylated Hydroxyanisole inhibits the reaction [Dihydrotestosterone results in increased androgen receptor signaling pathway], in Mammary Glands, Human, Epithelial Cells, Cell Line, Tumor (PMID 26812027)
- Butylated Hydroxyanisole results in decreased androgen receptor signaling pathway, in Cell Line, Tumor (PMID 28115641)
- [butylparaben co-treated with Butylated Hydroxyanisole] inhibits the reaction [Dihydrotestosterone results in increased androgen receptor signaling pathway], in Mammary Glands, Human, Epithelial Cells, Cell Line, Tumor (PMID 26812027)
- Butylated Hydroxyanisole inhibits the reaction [Dactinomycin results in increased apoptotic process], in Blood Cells, HL-60 Cells (PMID 10353256)
- Butylated Hydroxyanisole inhibits the reaction [Particulate Matter results in increased apoptotic process], in Brain, Cell Line, Tumor (PMID 36007723)
- Butylated Hydroxyanisole inhibits the reaction [Ursodeoxycholic Acid results in increased apoptotic process], in Stomach, Cell Line, Tumor (PMID 21362627)
- Butylated Hydroxyanisole inhibits the reaction [Hydrogen Peroxide results in decreased cell growth], in Lung, Cell Line, Tumor (PMID 29486183)
- [2-methylresorcinol co-treated with Butylated Hydroxyanisole co-treated with avobenzone] results in increased glucocorticoid receptor signaling pathway, in Cell Line, Tumor (PMID 28115641)
- [2-methylresorcinol co-treated with Butylated Hydroxyanisole] results in increased glucocorticoid receptor signaling pathway, in Cell Line, Tumor (PMID 28115641)
- Butylated Hydroxyanisole results in decreased glucocorticoid receptor signaling pathway, in Cell Line, Tumor (PMID 28115641)
- Butylated Hydroxyanisole results in increased glucocorticoid receptor signaling pathway, in Cell Line, Tumor (PMID 28115641)
- Butylated Hydroxyanisole results in increased iron import into cell, in Human Umbilical Vein Endothelial Cells (PMID 38657941)
- ferrostatin-1 inhibits the reaction [Butylated Hydroxyanisole results in increased iron import into cell], in Human Umbilical Vein Endothelial Cells (PMID 38657941)
- TFEB protein promotes the reaction [Butylated Hydroxyanisole results in increased iron import into cell], in Human Umbilical Vein Endothelial Cells (PMID 38657941)
- Butylated Hydroxyanisole inhibits the reaction [Particulate Matter results in increased membrane lipid catabolic process], in Brain, Cell Line, Tumor (PMID 36007723)
- Butylated Hydroxyanisole results in increased negative regulation of cell migration, in Human Umbilical Vein Endothelial Cells (PMID 38657941)
- Butylated Hydroxyanisole results in increased negative regulation of cell population proliferation, in Human Umbilical Vein Endothelial Cells (PMID 38657941)
- Butylated Hydroxyanisole inhibits the reaction [Particulate Matter results in increased negative regulation of mitochondrial membrane potential], in Brain, Cell Line, Tumor (PMID 36007723)
- Butylated Hydroxyanisole results in increased positive regulation of cell death, in Human Umbilical Vein Endothelial Cells (PMID 38657941)
- ferrostatin-1 inhibits the reaction [Butylated Hydroxyanisole results in increased positive regulation of cell death], in Human Umbilical Vein Endothelial Cells (PMID 38657941)
- Butylated Hydroxyanisole results in increased positive regulation of ferroptosis, in Human Umbilical Vein Endothelial Cells (PMID 38657941)
- TFEB protein promotes the reaction [Butylated Hydroxyanisole results in increased positive regulation of ferroptosis], in Human Umbilical Vein Endothelial Cells (PMID 38657941)
- Butylated Hydroxyanisole results in increased positive regulation of lipid catabolic process, in Human Umbilical Vein Endothelial Cells (PMID 38657941)
- ferrostatin-1 inhibits the reaction [Butylated Hydroxyanisole results in increased positive regulation of lipid catabolic process], in Human Umbilical Vein Endothelial Cells (PMID 38657941)
- TFEB protein promotes the reaction [ferrostatin-1 inhibits the reaction [Butylated Hydroxyanisole results in increased positive regulation of lipid catabolic process]], in Human Umbilical Vein Endothelial Cells (PMID 38657941)
- Butylated Hydroxyanisole results in increased positive regulation of necrotic cell death, in Human Umbilical Vein Endothelial Cells (PMID 38657941)
- Butylated Hydroxyanisole results in increased positive regulation of reactive oxygen species biosynthetic process, in Human Umbilical Vein Endothelial Cells (PMID 38657941)
- Butylated Hydroxyanisole inhibits the reaction [Particulate Matter results in increased reactive oxygen species biosynthetic process], in Brain, Cell Line, Tumor (PMID 36007723)
- Butylated Hydroxyanisole affects regulation of lysosomal protein catabolic process, in Human Umbilical Vein Endothelial Cells (PMID 38657941)
